Regulon: Glycine regulon
Organism: Rhizobium etli CFN 42
Source: RegPrecise 3
Regulator type: RNA regulatory element
Size: 3 genes in 1 operons
Method: comparative genomics reconstruction; positions are relative to the first gene's start codon
Biological process: Glycine metabolism
Effector: Glycine
Regulator family: RF00504
Regulog: Glycine - Rhizobiales

Regulated operons:
Operon gcvT-gcvH-gcvP
  Element: CAACCCTGTTGGGAG... at -249 (score 53.7); GACGGAACTCTGGAG... at -157 (score 47.4)
  gcvT (RHE_CH02241): Aminomethyltransferase (glycine cleavage system T protein) (EC 2.1.2.10)
  gcvH (RHE_CH02242): Glycine cleavage system H protein
  gcvP (RHE_CH02243): Glycine dehydrogenase [decarboxylating] (glycine cleavage system P1 protein) (EC 1.4.4.2) / Glycine dehydrogenase [decarboxylating] (glycine cleavage system P2 protein) (EC 1.4.4.2)
